Participants:
- apigenin [apigenin-7-olate]: CHEBI:58470; formula C15H9O5, charge -1; SMILES O=c1cc(-c2ccc(O)cc2)oc2cc([O-])cc(O)c12
- reduced [NADPH--hemoprotein reductase]: GENERIC:11964; reactive part FMNH2 (CHEBI:57618)
- O2 [dioxygen]: CHEBI:15379; formula O2, charge 0; SMILES O=O
- luteolin [luteolin-7-olate]: CHEBI:57545; formula C15H9O6, charge -1; SMILES O=c1cc(-c2ccc(O)c(O)c2)oc2cc([O-])cc(O)c12
- oxidized [NADPH--hemoprotein reductase]: GENERIC:11965; reactive part FMN (CHEBI:58210)
- H2O [water]: CHEBI:15377; formula H2O, charge 0; SMILES O
- H(+) [hydron]: CHEBI:15378; formula H, charge 1; SMILES [H+]
Reaction SMILES (left to right): O=C1C=C(C2=CC=C(O)C=C2)OC2=C1C(O)=CC([O-])=C2.CC1=C(C)C=C2C(=C1)NC1=C(NC(=O)NC1=O)N2C[C@H](O)[C@H](O)[C@H](O)COP(=O)([O-])[O-].O=O>>O=C1C=C(C2=CC=C(O)C(O)=C2)OC2=CC([O-])=CC(O)=C12.CC1=C(C)C=C2C(=C1)/N=C1/C(=O)[N-]C(=O)N=C1N2C[C@H](O)[C@H](O)[C@H](O)COP(=O)([O-])[O-].[H]O[H].[H+]
Status: approved, chemically balanced.

Enzymes curated in Swiss-Prot (6 proteins, 5 organisms):
- Petunia hybrida (Petunia): CYP75A1, Flavonoid 3',5'-hydroxylase 1 (P48418; physiological direction left-to-right; experimental; PMID:10476065); CYP75A3, Flavonoid 3',5'-hydroxylase 2 (P48419; physiological direction left-to-right; by similarity)
- Campanula medium (Canterbury bells): CYP75A6, Flavonoid 3',5'-hydroxylase (O04773; physiological direction left-to-right; by similarity)
- Eustoma russellianum (Showy prairie gentian) (Eustoma grandiflorum): CYP75A5, Flavonoid 3',5'-hydroxylase (Q96418; physiological direction left-to-right; by similarity)
- Gentiana triflora (Clustered gentian): CYP75A4, Flavonoid 3',5'-hydroxylase (Q96581; physiological direction left-to-right; by similarity)
- Solanum melongena (Eggplant) (Aubergine): CYP75A2, Flavonoid 3',5'-hydroxylase (P37120; physiological direction left-to-right; by similarity)

Literature: PMID:38474023, PMID:11030432, PMID:11955666

These participants make up RHEA:79895: apigenin + reduced [NADPH--hemoprotein reductase] + O2 = luteolin + oxidized [NADPH--hemoprotein reductase] + H2O + H(+)
Gene Ontology function: GO:0016711 flavonoid 3'-monooxygenase activity
Cross-references: MetaCyc RXN66-587; KEGG R06537
Specific form of: a 3'-unsubstituted flavone + reduced [NADPH--hemoprotein reductase] + O2 = a 3'-hydroxyflavone + oxidized [NADPH--hemoprotein reductase] + H2O + H(+) (RHEA:16337)
